SLC6A10P (Homo sapiens): relations recorded in Comparative Toxicogenomics Database

SLC6A10P is affected by 2-methylcholine [PMID 21179406]; Arsenic [PMID 32525701]; Lactic Acid [PMID 30851411]; acrylamide [PMID 32763439]; aflatoxin B1 [PMID 27153756]; aldehyde [PMID 25014914]; bisphenol A [PMID 25047013, 29275510]; butanal [PMID 26079696]; dinophysistoxin 1 [PMID 28939011]; ethylparaben [PMID 37690743]; pentanal [PMID 26079696]; propanal [PMID 26079696]; valproic acid [PMID 29154799]; zoledronic acid [PMID 24714768].